Organism: Exiguobacterium sp. (strain ATCC BAA-1283 / AT1b)

Sub-pathway: D-glyceraldehyde 3-phosphate and beta-D-fructose 6-phosphate from D-ribose 5-phosphate and D-xylulose 5-phosphate (non-oxidative stage)
Step 2 of 3: Transaldolase, gene tal (EAT1b_1348), UniProt C4KYW2, EC 2.2.1.2
  D-sedoheptulose 7-phosphate + D-glyceraldehyde 3-phosphate = D-erythrose 4-phosphate + beta-D-fructose 6-phosphate [RHEA:17053]
  Location: Cytoplasm
  Evidence for the pathway: by sequence model

Pathway: pentose phosphate pathway (carbohydrate degradation) in Exiguobacterium sp. (strain ATCC BAA-1283 / AT1b).
